# C5a-C6a:S2a+*-*+O6a:C1c+O5a-C1c+O6a
KEGG reaction class RC00137 (atom-type changes at the reaction centre, the different atoms and the matched atoms)

## Substrate-product pairs
- (25R)-3-Oxocholest-4-en-26-oate / (25R)-3-Oxocholest-4-en-26-oyl-CoA
- (25S)-3-Oxocholest-4-en-26-oyl-CoA / Delta4-Dafachronic acid
- (S)-Methylmalonyl-CoA / Methylmalonate
- 3-Hydroxy-2-methylpropanoate / 3-Hydroxy-2-methylpropanoyl-CoA
- 3alpha,7alpha-Dihydroxy-5beta-cholestanate / 3alpha,7alpha-Dihydroxy-5beta-cholestanoyl-CoA
- (R)-(Indol-3-yl)lactate / (R)-3-(Indol-3-yl)lactoyl-CoA
- 3alpha,7alpha,12alpha-Trihydroxy-5beta-cholestanoate / (25R)-3alpha,7alpha,12alpha-Trihydroxy-5beta-cholestan-26-oyl-CoA
- 3alpha,7alpha-Dihydroxy-5beta-cholestanate / (25R)-3alpha,7alpha-Dihydroxy-5beta-cholestanoyl-CoA
- (R)-Methylmalonyl-CoA / Methylmalonate
- (R)-2-Hydroxyisocaproate / (R)-2-Hydroxyisocaproyl-CoA
- (S)-Lactate / Lactoyl-CoA
- Benzylsuccinate / Benzylsuccinyl-CoA
- (S)-3-Hydroxyisobutyryl-CoA / (S)-3-Hydroxyisobutyrate
- 2-Hydroxy carboxylate / S-(2-Hydroxyacyl)glutathione
- (R)-Lactate / (R)-S-Lactoylglutathione
- 2-Naphtylmethylsuccinic acid / Naphthyl-2-methyl-succinyl-CoA
- L-allo-Isoleucine / L-allo-Isoleucyl-[peptidyl-carrier protein]
- Phenyllactate / (R)-Phenyllactyl-CoA
- (R)-3-(4-Hydroxyphenyl)lactate / (R)-3-(4-Hydroxyphenyl)lactoyl-CoA
- 2-Hydroxyglutarate / 2-Hydroxyglutaryl-CoA
- 3alpha,7alpha,12alpha-Trihydroxy-5beta-cholestanoate / 3alpha,7alpha,12alpha-Trihydroxy-5beta-cholestanoyl-CoA
- L-Tyrosine / L-Tyrosyl-[pcp]

## Reactions
- (25R)-3-Oxocholest-4-en-26-oate + ATP + CoA <=> (25R)-3-Oxocholest-4-en-26-oyl-CoA + AMP + Diphosphate (R13461)
- ATP + Delta4-Dafachronic acid + CoA <=> AMP + Diphosphate + (25S)-3-Oxocholest-4-en-26-oyl-CoA (R10770)
- (S)-Methylmalonyl-CoA + H2O <=> Methylmalonate + CoA (R02764)
- 3-Hydroxy-2-methylpropanoyl-CoA + H2O <=> 3-Hydroxy-2-methylpropanoate + CoA (R03352)
- ATP + 3alpha,7alpha-Dihydroxy-5beta-cholestanate + CoA <=> AMP + Diphosphate + 3alpha,7alpha-Dihydroxy-5beta-cholestanoyl-CoA (R04507)
- 3-(Indol-3-yl)acryloyl-CoA + (R)-(Indol-3-yl)lactate <=> 3-Indoleacrylate + (R)-3-(Indol-3-yl)lactoyl-CoA (R12493)
- 3alpha,7alpha,12alpha-Trihydroxy-5beta-cholestanoate + ATP + CoA <=> (25R)-3alpha,7alpha,12alpha-Trihydroxy-5beta-cholestan-26-oyl-CoA + AMP + Diphosphate (R08733)
- 3alpha,7alpha-Dihydroxy-5beta-cholestanate + ATP + CoA <=> (25R)-3alpha,7alpha-Dihydroxy-5beta-cholestanoyl-CoA + AMP + Diphosphate (R08738)
- Methylmalonate + CoA + ATP <=> (R)-Methylmalonyl-CoA + AMP + Diphosphate (R03383)
- Isocaproyl-CoA + (R)-2-Hydroxyisocaproate <=> Isocaproate + (R)-2-Hydroxyisocaproyl-CoA (R11462)
- Lactoyl-CoA + Propanoate <=> (S)-Lactate + Propanoyl-CoA (R01449)
- Benzylsuccinate + Succinyl-CoA <=> Benzylsuccinyl-CoA + Succinate (R05588)
- (S)-3-Hydroxyisobutyryl-CoA + H2O <=> CoA + (S)-3-Hydroxyisobutyrate (R05064)
- S-(2-Hydroxyacyl)glutathione + H2O <=> Glutathione + 2-Hydroxy carboxylate (R04090)
- (R)-S-Lactoylglutathione + H2O <=> Glutathione + (R)-Lactate (R01736)
- 2-Naphtylmethylsuccinic acid + Succinyl-CoA <=> Naphthyl-2-methyl-succinyl-CoA + Succinate (R06904)
- ATP + L-allo-Isoleucine + Peptidyl-carrier protein <=> AMP + Diphosphate + L-allo-Isoleucyl-[peptidyl-carrier protein] (R11084)
- (E)-Cinnamoyl-CoA + Phenyllactate <=> trans-Cinnamate + (R)-Phenyllactyl-CoA (R07796)
- Lactoyl-CoA + Acetate <=> (S)-Lactate + Acetyl-CoA (R05508)
- p-Coumaroyl-CoA + (R)-3-(4-Hydroxyphenyl)lactate <=> 4-Coumarate + (R)-3-(4-Hydroxyphenyl)lactoyl-CoA (R12492)
- Acetyl-CoA + 2-Hydroxyglutarate <=> Acetate + 2-Hydroxyglutaryl-CoA (R04000)
- ATP + 3alpha,7alpha,12alpha-Trihydroxy-5beta-cholestanoate + CoA <=> AMP + Diphosphate + 3alpha,7alpha,12alpha-Trihydroxy-5beta-cholestanoyl-CoA (R04580)
- L-Tyrosine + Peptidyl-carrier protein + ATP <=> L-Tyrosyl-[pcp] + AMP + Diphosphate (R06751)

## Pathways
- Primary bile acid biosynthesis (rn00120)
- Valine, leucine and isoleucine degradation (rn00280)
- Novobiocin biosynthesis (rn00401)
- Pyruvate metabolism (rn00620)
- Toluene degradation (rn00623)
- Naphthalene degradation (rn00626)
- Propanoate metabolism (rn00640)
- Styrene degradation (rn00643)
- Butanoate metabolism (rn00650)
- Tropane, piperidine and pyridine alkaloid biosynthesis (rn00960)
- Steroid degradation (rn00984)
- Metabolic pathways (rn01100)
- Biosynthesis of secondary metabolites (rn01110)
- Microbial metabolism in diverse environments (rn01120)
- Degradation of aromatic compounds (rn01220)

## Orthologs
- propionate CoA-transferase [EC:2.8.3.1] (K01026)
- glutaconate CoA-transferase, subunit A [EC:2.8.3.12] (K01039)
- glutaconate CoA-transferase, subunit B [EC:2.8.3.12] (K01040)
- hydroxyacylglutathione hydrolase [EC:3.1.2.6] (K01069)
- 3-hydroxyisobutyryl-CoA hydrolase [EC:3.1.2.4] (K05605)
- benzylsuccinate CoA-transferase BbsE subunit [EC:2.8.3.15] (K07543)
- benzylsuccinate CoA-transferase BbsF subunit [EC:2.8.3.15] (K07544)
- solute carrier family 27 (fatty acid transporter), member 5 [EC:6.2.1.7] (K08748)
- novobiocin biosynthesis protein NovH (K12701)
- cinnamoyl-CoA:phenyllactate CoA-transferase [EC:2.8.3.17] (K13607)
- naphthyl-2-methylsuccinate CoA transferase subunit [EC:2.8.3.-] (K15569)
- naphthyl-2-methylsuccinate CoA transferase subunit [EC:2.8.3.-] (K15570)
- coronamic acid synthetase CmaA, adenylation and thiolation didomain protein [EC:6.2.1.46] (K15646)
- malonyl-CoA/methylmalonyl-CoA synthetase [EC:6.2.1.76 6.2.1.-] (K18660)
- malonyl-CoA/methylmalonyl-CoA synthetase [EC:6.2.1.76 6.2.1.-] (K18661)
- 3-oxocholest-4-en-26-oate---CoA ligase [EC:6.2.1.42] (K18688)
- (R)-2-hydroxy-4-methylpentanoate CoA-transferase [EC:2.8.3.24] (K20882)
